Reaction: CMP + (Gal)3 (Glc)1 (GlcNAc)1 (Cer)1 = CMP-N-acetyl-beta-neuraminate + Lc4Cer
Not balanced or not checked.
Compounds:
- CMP (MNXM1103302; chebi:60377), C9H12N3O8P, charge -2, SMILES NC1=NC(=O)N([C@@H]2O[C@H](COP(=O)([O-])[O-])[C@@H](O)[C@H]2O)C=C1
- (Gal)3 (Glc)1 (GlcNAc)1 (Cer)1 (MNXM727516; biggM:acngalacglcgalgluside_cho)
- CMP-N-acetyl-beta-neuraminate (MNXM1103953; chebi:57812), C20H29N4O16P, charge -2, SMILES CC(=O)N[C@H]1[C@H]([C@H](O)[C@H](O)CO)O[C@](OP(=O)([O-])OC[C@H]2O[C@@H](N3C=CC(N)=NC3=O)[C@H](O)[C@@H]2O)(C(=O)[O-])C[C@@H]1O
- Lc4Cer (MNXM728041; biggM:galacglcgalgluside_cho)

The same reaction in each source database:
- BiGG: H+ + CMP C9H12N3O8P + (Gal)3 (Glc)1 (GlcNAc)1 (Cer)1 = CMP-N-acetylneuraminate + Lc4Cer

Names: ST3 beta-galactoside alpha-2,3-sialyltransferase 3

Source identifiers: BiGG ST3GAL31g_cho
MetaNetX MNXR104550
